Pathway: 2-deoxy-D-ribose 1-phosphate degradation
Organism: Synechocystis sp. (strain ATCC 27184 / PCC 6803 / Kazusa)

Class: Carbohydrate degradation

Sub-pathway: D-glyceraldehyde 3-phosphate and acetaldehyde from 2-deoxy-alpha-D-ribose 1-phosphate
Step 2 of 2: Deoxyribose-phosphate aldolase, gene deoC (sll1776), UniProt P73618, EC 4.1.2.4
  2-deoxy-D-ribose 5-phosphate = D-glyceraldehyde 3-phosphate + acetaldehyde [RHEA:12821]
  Location: Cytoplasm
  Function: Catalyzes a reversible aldol reaction between acetaldehyde and D-glyceraldehyde 3-phosphate to generate 2-deoxy-D-ribose 5-phosphate.
  Evidence for the pathway: by sequence model
